# Tonazocine mesylate (USAN)
KEGG drug D06189

Properties
* Formula: C23H35NO2. CH4SO3
* Exact mass: 453.2549
* Mol weight: 453.64

Efficacy
* Analgesic, Opioid receptor agonist/antagonist

Targets
* OPRD1
* OPRM1
* OPRK1

Pathways of the targets
* Neuroactive ligand-receptor interaction (hsa04080)

Classification
* Target-based classification of drugs > G Protein-coupled receptors > Rhodopsin family > Opioid > OPRM1
* Target-based classification of drugs > G Protein-coupled receptors > Rhodopsin family > Opioid > OPRK1
* Target-based classification of drugs > G Protein-coupled receptors > Rhodopsin family > Opioid > OPRD1

Cross-references
* CAS: 73789-00-1
* PubChem: 47207847
* LigandBox: D06189
